Biosynthesis, metabolic pathway
Functional Food Based on Potato. Jian Xu, et al. Foods. 2023 Jun;12(11). PMC10253093, F2

Biosynthesis, metabolic pathway. and gene regulation of carotenoid compounds in potatoes
